ARHGEF2: innate immunity interactions
Curated in InnateDB. Organism: Homo sapiens.

- ARHGEF2 interacts with TBK1 (physical association). coimmunoprecipitation, epithelial cell, embryonic kidney cell line, PMID 24270516